# NhaR regulon

Organism: Shewanella frigidimarina NCIMB 400
Source: RegPrecise 3
Regulator type: Transcription factor
Regulation mode: activator
Size: 8 genes in 2 operons
Method: comparative genomics reconstruction; positions are relative to the first gene's start codon

Regulated operons:
- nhaA-SO1337-nhaR. Site: CCTCGGTTAAACCGAGT at -94 (score 5). Genes: nhaA (Sfri_2941): Na+/H+ antiporter NhaA; SO1337 (Sfri_2940): hypothetical protein; nhaR (Sfri_2939): Transcriptional activator of sodium-proton antiporter, LysR family.
- ccoH-ccoI-ccoS-SO2357-fnr. Site: CCTCGAGATTATCGAGG at -94 (score 5.9). Genes: ccoH (Sfri_2014): Cbb3-type cytochrome oxidase assembly protein; ccoI (Sfri_2015): Cbb3-type cytochrome oxidase, copper translocating P-ATPase; ccoS (Sfri_2016): Cbb3-type cytochrome oxidase assembly protein; SO2357 (Sfri_2017): Integral membrane protein; fnr (Sfri_2018): Fumarate and nitrate reduction regulatory protein, Crp family.

Biological process: Osmotic stress response
Effector: Potassium ion
Regulator family: LysR
Regulator locus tag: Sfri_2939
Regulog: NhaR - Shewanellaceae
